Pathway figure: Inflammatory signaling mechanisms in bipolar disorder
Paper: Inflammatory signaling mechanisms in bipolar disorder. Gregory H. Jones, et al. J Biomed Sci. 2021;28:45. PMC8194019, F4
Candidate Homo sapiens genes, from OCR of the figure and alias matching: NLRP3, TNFSF13B, IDO1, MAPT, TNF, IL6, IFNA1, KMO, IL18

Caption: The Kynurenic pathway, glutamate, and neuroplasticity. (1) 95% of free, extracellular tryptophan is converted into KYN via IDO and TDO. BD, stress, and metabolic disease augment this conversion, decreasing free serotonin/melatonin with resultant increases in oxidative/inflammatory signaling. (2) Inside astrocytes, KYN is converted into KynA, which exerts a net neuroprotective effect by several mechanisms. (3) Through extra-synaptic NMDA-inhibition, ketamine shunts glutamate towards AMPA receptors and blocks QA influx, ultimately upregulating BDNF-mediated synaptic plasticity, in concert with an increase in KynA/QA ratio (NMDA receptor-kynurenic competition). (4) Inside microglia, KYN is converted to 3-HK and QA which exert various neurotoxic effects. (5) Proinflammatory cytokines increase QA production by increasing IDO activity and shunting tryptophan into microglia. This in turn amplifies the inflammatory signal, causing influx of peripheral immune cells, which exponentiate QA production and subsequent toxicity. (6) Under chronic stress (HPA overactivity), cortisol loses its feedback inhibition on pro-inflammatory signals, and continues to upregulate QA production though TDO/IDO induction and IFN-γ modulation, exacerbating the neurotoxic/inflammatory environment (discussed in Sect. ). (7) Astrocytic processes form a “cradle” (left side) around synaptic connections and serve as the major site for glutamate reuptake, limiting excess glutamate spillover into extrasynaptic NMDA receptors. Astrocytes also exert negative feedback (not shown) to suppress microglial overactivation. Chronic inflammation, exacerbated by acute mood episodes (right side) disrupts the astrocytic cradle and impairs feedback mechanisms, resulting in extracellular glutamate accumulation and microglial overactivation. Activated microglia do engage in modest glutamate reuptake, but it is suppressed by QA and outpaced by their immune-stimulated release of various toxic metabolites (QA, ROS, Glutamate, cytokines, damaged organelles, etc.). Extrasynaptic NMDA activation suppresses BDNF expression, impairing synaptic homeostasis. Ultimately these signals result in a chronic reciprocal exacerbation of glutamate excitotoxicity, inflammation, and overall neurotoxicity (discussed in Sect. )
